furinb (ZFIN:ZDB-GENE-040901-2)
Organism: Danio rerio
Type: Gene Ontology causal activity model

Annotated activities:
- furinb acts causally upstream of or within cartilage development [PMID 16678149]